Organism: Homo sapiens

Transport:
Potassium: Cardiomyocyte, Cytosol => Extracellular Space; transporter in Cardiomyocyte, Cell Membrane

Subunits:
G protein-activated inward rectifier potassium channel 1 (KCNJ3, UniProt P48549). This potassium channel is controlled by G proteins. Inward rectifier potassium channels are characterized by a greater tendency to allow potassium to flow into the cell rather than out of it. Their voltage dependence is regulated by the concentration of extracellular potassium; as external potassium is raised, the voltage range of the channel opening shifts to more positive voltages. The inward rectification is mainly due to the blockage of outward current by internal magnesium. This receptor plays a crucial role in regulating the heartbeat
G protein-activated inward rectifier potassium channel 4 (KCNJ5, UniProt P48544). This potassium channel is controlled by G proteins. Inward rectifier potassium channels are characterized by a greater tendency to allow potassium to flow into the cell rather than out of it. Their voltage dependence is regulated by the concentration of extracellular potassium; as external potassium is raised, the voltage range of the channel opening shifts to more positive voltages. The inward rectification is mainly due to the blockage of outward current by internal magnesium. Can be blocked by external barium

Enzyme or complex: Acetylcholine-activated potassium channel (IKACh)